SBML model, repository sysbio-curie/met_model: Orozco_Ruiz_MET_SR_2026


Species
- AdhJunc: levels 0-1. SRC can drive the phosphorylation and destabilization of Adherens Junction, formed by E-cadherin and Bcatenin (Ortiz 2021)
- PI3K_AKT: levels 0-1. TGFB1 treatment induces AKT and ERK pathways (Medici 2006). EGF(RTKs) can induce AKT signaling independently of PYK2 activity (Verma 2015).
- AP1: levels 0-1. Fra-1 dimerizes with Jun proteins to form the activator protein 1 (AP-1) TF (Bakiri 2015)
- BCAT_TCF: levels 0-1. BCAT_TCF represents BCAT complex with TCF4. GSK3 inhibitis freed BCAT (Ding 2005). Perturbed Adherin Juncitons free Bcat_TCF4 to act as TF (Ortiz 2021). miR200 which represses both CTNBB1 and TCF4 (Addison 2021, Su 2012)
- BMP: levels 0-1; fixed. ligand.
- ECAD: levels 0-1. EMT-TFs SNAI1, SNAI2, ZEB1 and ZEB2 suppress E-cadherin (Addison 2021, Gonzalez 2014)
- avB3: levels 0-1. ZEB2 is proposed as a repressor and shown to bind to the promoter of aV integrin (Tang 2022). miR200 was shown to decrease cell surface expression of aVB3 integrin (Kariya 2021)
- ERK: levels 0-1. TGFB needs SRC and FAK to activate ERK (because along with intergin B3 they mediate the binding to GRB2 to TGFBR which allows ERK activation) (Galliher 2007, Wendt 2009), while EGF(RTKs) depens on PYK2 to activate ERK pathway and SRC is proposed to act upstream (Verma 2015).
- TGFB: levels 0-1; fixed. ligand
- GRHL2: levels 0-1. ZEB1 represses GRHL2 directly (Cieply 2013). GRHL2 and P63 form a positive feedback loop and the inhibition of one results in the inhibition of the other (Mehrazarin 2015); GRHL2 has been shown to be downregulated by p63 loss in diverse systems (Latil 2017, Yoh 2016).
- GSK3: levels 0-1. AKT and ERK phosphorylate GSK3 and degrade it (Ding 2005)
- ID: levels 0-1. Represent ID2 and ID3. TGFB inhibits and BMP induces in SMAD dependent manner (Kowanetz 2004)
- JNK: levels 0-1. ERK2 induced Dock10-Rac1-JNK signaling axis during EMT (Shin 2019). TGFBR-Dab2-TAK1 activates JNK signaling (Hocevar 2005)
- MMP2: levels 0-1. ZEB1 induces MMP2 (Bae 2013); direct induction by TWIST (Lu 2018).
- NFKB: levels 0-1. TAB1:TAK1:IKKβ:NF-κB signaling axis in malignant cells (Neil 2008) and by AKT (Julien 2007)
- SMAD2_3: levels 0-1. canonical pathway
- SMAD5: levels 0-1. canonical pathway
- SNAI1: levels 0-1. TGFB-SMAD (Thuault 2008) cooperation with MAPK-activated RREB1 (Su 2020). GSK3 inhibition of SNAI1 (Zhou 2004), miR15 represses SNAI1 (Fazilaty 2019)
- SNAI2: levels 0-1. Direct bidning by NFKB (Pires 2017), SMAD in cooperation with HMGA2 (Li 2014), TWIST (Casas 2011). GS3K inhibitis SNAI2 (Kao 2014), miR200 inhibits SNAI2 (Addison 2021)
- TGFBR: levels 0-1. ligand-receptor and autocrine signal. SMAD7 which destabilizes TGFBR (Fan 2022)
- TightJunc: levels 0-1. Claudin1 is a major component of Tight Junctions (Martinez-Estrada 2006)
- P63: levels 0-1. GRHL2 directly induces p63 (Mehrazarin 2015). SMAD3 and SNAI1 inhibit CEPBa, an activator of P63 (Lourenco 2020, Higashikawa 2007)
- TWIST: levels 0-1. Activation: Direct binding of NFkB (Pires 2017) and STAT3 (Lo 2007). Repression: ID inhibtion of TWIST1 (Peinado 2007). SNAI1 direct binding (Tran 2013), OVOL2 direct binding (Wang 2017)
- VIM: levels 0-1. Direct by ZEB2 (Nam 2012), and BCAT (Gilles 2003)
- ZEB1: levels 0-1. Activation: Direct binding of Bcat/TCF4 (Sánchez-Tilló 2011), downstream of ERK (Sinh 2017), SNAI1 (Dave 2011). Repression: direct by miR200 (Korpal 2008), miR205 (Tran 2013), OVOL2 (Roca 2013), OVOL1 (Xu 2019), GRHL2 (Cieply 2012)
- ZEB2: levels 0-1. Activation: Fra1/AP1 direct binding to the promoter(Bakiri 2015), direct binding of NFkB (Pires 2017) . Repression: direct by miR200 (Korpal 2008), miR205 (Tran 2013). OVOL2 has been shown to directly repress ZEB2 in non-cancer systems by binding to its promoter (Watanabe 2014, Kitazawa 2016) and OVOL2 induction causes ZEB2 is inhibition (Watanabe 2014, Roca 2013)
- miR200: levels 0-1. Activation: direct binding by GRHL2 (Chung 2016). Repression: Direct by SNAI2 (Ding 2013), SNAI1 (Moes 2012), ZEB1/2 (Bracken 2008), TWIST1 (Wiklund 2011)
- TGFB_T: levels 0-1. Direct binding by Fra-AP1 (Bakiri 2015)
- PRRX1: levels 0-1. PRRX1 is induced under BMP2 or TGFB1 (Ocana 2012), direct repression by SNAI1 (Fazilaty 2019)
- STAT3: levels 0-1. PYK2 induces STAT3 (Gil-Henn 2023); SCR dependent activation of EGFR (RTKs) activates STAT3 (Wendt 2014)
- OVOL1: levels 0-1. OVOL1 is induced by BMP7 - SMAD1,5,8 signaling axis (Kowanetz 2004)
- miR205: levels 0-1. Direct activartion by p63 (Tran 2013). Repression: TWIST1 (Wiklund 2010)
- BMPR: levels 0-1. ligand-receptor. aBMP represents autocrine signaling
- NCAD: levels 0-1. ZEB1 or ZEB2 induce Ncad (Addison 2021)
- GF: levels 0-1; fixed. ligand.
- RTKs: levels 0-1. General node for RTKss. Activated by GF inputs; TWIST can induce PDGFR AND ligand of PDGFR (Eckert 2011)
- MT1_MMP: levels 0-1. MT1-MMP is activated by Bcat-TCF4 (Hlubek 2004).
- aTGFB: levels 0-1. MT1_MMP interact with av integrins to liberate TGFB1 ligand from its inactive form; proteases as MMP2 can also free TGFB1 (Mamuya 2012, Deng 2024). MT1-MMP is needed to activate MMP2 (Gifford 2019).
- SRC: levels 0-1. TGFB induces SRC (Yakymovych 2022). RTKss activate SRC (Eckert 2011, Zhao 2017)
- PYK2: levels 0-1. TGFB induces PYK2 via SMAD and SRC (Wendt 2013). PYK2 forms a positive feedback loop through PYK2->STAT3->cMET(RTKs)->PYK2 (Verma 2015)
- FAK_SRC: levels 0-1. SRC regulates FAK (Ortiz 2021)
- miR182: levels 0-1. TGFB induces miR182 through SMAD pathway (Yu 2016)
- SMAD7: levels 0-1. OVOL1 increases SMAD7 transcript and protein stabilization (Fan 2022). miR182 binds to SMAD7 transcript (Yu 2016)
- aBMP: levels 0-1. autocrine BMP7 signal
- FRA1: levels 0-1. Induced by ERK (Shin 2010)
- JUN: levels 0-1. canonical pathway
- mBMP: levels 0-1. P63 induces BMP7 expression (Balboni 2013)
- OVOL2: levels 0-1. Direct binding to promoter by GRHL2 (Aue 2015, Wang 2023). ZEB1 inhibition (Roca 2013); direct interaction has been proven in mice (Hong 2015)
- miR15: levels 0-1. PRRX1 induces miR15 (Fazilaty 2019)
- Claudin1: levels 0-1. SNAI1/2 repress Claudin 1 (Martinez-Estrada 2006)

Logical rules
- AdhJunc: level 1 if ECAD = 1 and SRC = 0; otherwise 0
   inputs: ECAD (activates), SRC (inhibits)
- PI3K_AKT: level 1 if TGFBR = 0 and RTKs = 1 or TGFBR = 1; otherwise 0
   inputs: TGFBR (activates), RTKs (activates)
- AP1: level 1 if FRA1 = 1 and JUN = 1; otherwise 0
   inputs: FRA1 (activates), JUN (activates)
- BCAT_TCF: level 1 if AdhJunc = 0 and GSK3 = 0 and miR200 = 0; otherwise 0
   inputs: AdhJunc (inhibits), GSK3 (inhibits), miR200 (inhibits)
- ECAD: level 1 if SNAI1 = 0 and SNAI2 = 0 and ZEB1 = 0 and ZEB2 = 0; otherwise 0
   inputs: SNAI1 (inhibits), SNAI2 (inhibits), ZEB1 (inhibits), ZEB2 (inhibits)
- avB3: level 1 if ZEB2 = 1 and miR200 = 0; otherwise 0
   inputs: ZEB2 (activates), miR200 (inhibits)
- ERK: level 1 if TGFBR = 0 and RTKs = 1 and SRC = 1 and PYK2 = 1 or TGFBR = 1 and RTKs = 0 and FAK_SRC = 1 or TGFBR = 1 and RTKs = 1 and SRC = 0 and FAK_SRC = 1 or TGFBR = 1 and RTKs = 1 and SRC = 1 and PYK2 = 0 and FAK_SRC = 1 or TGFBR = 1 and RTKs = 1 and SRC = 1 and PYK2 = 1; otherwise 0
   inputs: TGFBR (activates), RTKs (activates), SRC (activates), PYK2 (activates), FAK_SRC (activates)
- GRHL2: level 1 if P63 = 1 and ZEB1 = 0; otherwise 0
   inputs: P63 (activates), ZEB1 (inhibits)
- GSK3: level 1 if PI3K_AKT = 0 and ERK = 0; otherwise 0
   inputs: PI3K_AKT (inhibits), ERK (inhibits)
- ID: level 1 if SMAD2_3 = 0 and SMAD5 = 1; otherwise 0
   inputs: SMAD2_3 (inhibits), SMAD5 (activates)
- JNK: level 1 if ERK = 0 and TGFBR = 1 or ERK = 1; otherwise 0
   inputs: ERK (activates), TGFBR (activates)
- MMP2: level 1 if TWIST = 0 and ZEB1 = 1 or TWIST = 1; otherwise 0
   inputs: TWIST (activates), ZEB1 (activates)
- NFKB: level 1 if PI3K_AKT = 0 and TGFBR = 1 or PI3K_AKT = 1; otherwise 0
   inputs: PI3K_AKT (activates), TGFBR (activates)
- SMAD2_3: level 1 if TGFBR = 1; otherwise 0
   inputs: TGFBR (activates)
- SMAD5: level 1 if BMPR = 1; otherwise 0
   inputs: BMPR (activates)
- SNAI1: level 1 if ERK = 1 and GSK3 = 0 and SMAD2_3 = 1 and miR15 = 0; otherwise 0
   inputs: ERK (activates), GSK3 (inhibits), SMAD2_3 (activates), miR15 (inhibits)
- SNAI2: level 1 if GSK3 = 0 and NFKB = 0 and SMAD2_3 = 0 and TWIST = 1 and miR200 = 0 or GSK3 = 0 and NFKB = 0 and SMAD2_3 = 1 and miR200 = 0 or GSK3 = 0 and NFKB = 1 and miR200 = 0; otherwise 0
   inputs: GSK3 (inhibits), NFKB (activates), SMAD2_3 (activates), TWIST (activates), miR200 (inhibits)
- TGFBR: level 1 if TGFB = 0 and aTGFB = 1 and SMAD7 = 0 or TGFB = 1 and SMAD7 = 0; otherwise 0
   inputs: TGFB (activates), aTGFB (activates), SMAD7 (inhibits)
- TightJunc: level 1 if Claudin1 = 1; otherwise 0
   inputs: Claudin1 (activates)
- P63: level 1 if GRHL2 = 1 and SMAD2_3 = 0 and SNAI1 = 0; otherwise 0
   inputs: GRHL2 (activates), SMAD2_3 (inhibits), SNAI1 (inhibits)
- TWIST: level 1 if ID = 0 and NFKB = 0 and SNAI1 = 0 and STAT3 = 1 and OVOL2 = 0 or ID = 0 and NFKB = 1 and SNAI1 = 0 and OVOL2 = 0; otherwise 0
   inputs: ID (inhibits), NFKB (activates), SNAI1 (inhibits), STAT3 (activates), OVOL2 (inhibits)
- VIM: level 1 if BCAT_TCF = 0 and ZEB2 = 1 or BCAT_TCF = 1; otherwise 0
   inputs: BCAT_TCF (activates), ZEB2 (activates)
- ZEB1: level 1 if AP1 = 0 and BCAT_TCF = 0 and ERK = 0 and GRHL2 = 0 and SNAI1 = 1 and miR200 = 0 and OVOL1 = 0 and miR205 = 0 and OVOL2 = 0 or AP1 = 0 and BCAT_TCF = 0 and ERK = 1 and GRHL2 = 0 and miR200 = 0 and OVOL1 = 0 and miR205 = 0 and OVOL2 = 0 or AP1 = 0 and BCAT_TCF = 1 and GRHL2 = 0 and miR200 = 0 and OVOL1 = 0 and miR205 = 0 and OVOL2 = 0 or AP1 = 1 and GRHL2 = 0 and miR200 = 0 and OVOL1 = 0 and miR205 = 0 and OVOL2 = 0; otherwise 0
   inputs: AP1 (activates), BCAT_TCF (activates), ERK (activates), GRHL2 (inhibits), SNAI1 (activates), miR200 (inhibits), OVOL1 (inhibits), miR205 (inhibits), OVOL2 (inhibits)
- ZEB2: level 1 if AP1 = 0 and NFKB = 1 and miR200 = 0 and miR205 = 0 and OVOL2 = 0 or AP1 = 1 and miR200 = 0 and miR205 = 0 and OVOL2 = 0; otherwise 0
   inputs: AP1 (activates), NFKB (activates), miR200 (inhibits), miR205 (inhibits), OVOL2 (inhibits)
- miR200: level 1 if GRHL2 = 1 and SNAI1 = 0 and SNAI2 = 0 and TWIST = 0 and ZEB1 = 0 and ZEB2 = 0; otherwise 0
   inputs: GRHL2 (activates), SNAI1 (inhibits), SNAI2 (inhibits), TWIST (inhibits), ZEB1 (inhibits), ZEB2 (inhibits)
- TGFB_T: level 1 if AP1 = 1; otherwise 0
   inputs: AP1 (activates)
- PRRX1: level 1 if SNAI1 = 0 and TGFBR = 1; otherwise 0
   inputs: SNAI1 (inhibits), TGFBR (activates)
- STAT3: level 1 if RTKs = 0 and PYK2 = 1 or RTKs = 1 and SRC = 0 and PYK2 = 1 or RTKs = 1 and SRC = 1; otherwise 0
   inputs: RTKs (activates), SRC (activates), PYK2 (activates)
- OVOL1: level 1 if SMAD5 = 1; otherwise 0
   inputs: SMAD5 (activates)
- miR205: level 1 if P63 = 1 and TWIST = 0; otherwise 0
   inputs: P63 (activates), TWIST (inhibits)
- BMPR: level 1 if BMP = 0 and aBMP = 1 or BMP = 1; otherwise 0
   inputs: BMP (activates), aBMP (activates)
- NCAD: level 1 if ZEB1 = 0 and ZEB2 = 1 or ZEB1 = 1; otherwise 0
   inputs: ZEB1 (activates), ZEB2 (activates)
- RTKs: level 1 if TWIST = 0 and GF = 1 or TWIST = 1; otherwise 0
   inputs: TWIST (activates), GF (activates)
- MT1_MMP: level 1 if BCAT_TCF = 1; otherwise 0
   inputs: BCAT_TCF (activates)
- aTGFB: level 1 if avB3 = 0 and TGFB_T = 1 and MT1_MMP = 1 or avB3 = 1 and MMP2 = 0 and TGFB_T = 1 and MT1_MMP = 1 or avB3 = 1 and MMP2 = 1 and TGFB_T = 1; otherwise 0
   inputs: avB3 (activates), MMP2 (activates), TGFB_T (activates), MT1_MMP (activates)
- SRC: level 1 if TGFBR = 0 and RTKs = 1 or TGFBR = 1; otherwise 0
   inputs: TGFBR (activates), RTKs (activates)
- PYK2: level 1 if SMAD2_3 = 0 and STAT3 = 1 and RTKs = 1 or SMAD2_3 = 1 and TGFBR = 0 and STAT3 = 1 and RTKs = 1 or SMAD2_3 = 1 and TGFBR = 1 and STAT3 = 0 and SRC = 1 or SMAD2_3 = 1 and TGFBR = 1 and STAT3 = 1 and RTKs = 0 and SRC = 1 or SMAD2_3 = 1 and TGFBR = 1 and STAT3 = 1 and RTKs = 1; otherwise 0
   inputs: SMAD2_3 (activates), TGFBR (activates), STAT3 (activates), RTKs (activates), SRC (activates)
- FAK_SRC: level 1 if SRC = 1; otherwise 0
   inputs: SRC (activates)
- miR182: level 1 if SMAD2_3 = 1; otherwise 0
   inputs: SMAD2_3 (activates)
- SMAD7: level 1 if SMAD2_3 = 0 and OVOL1 = 1 or SMAD2_3 = 1 and OVOL1 = 0 and miR182 = 0 or SMAD2_3 = 1 and OVOL1 = 1; otherwise 0
   inputs: SMAD2_3 (activates), OVOL1 (activates), miR182 (inhibits)
- aBMP: level 1 if mBMP = 1; otherwise 0
   inputs: mBMP (activates)
- FRA1: level 1 if ERK = 1; otherwise 0
   inputs: ERK (activates)
- JUN: level 1 if JNK = 1; otherwise 0
   inputs: JNK (activates)
- mBMP: level 1 if P63 = 1; otherwise 0
   inputs: P63 (activates)
- OVOL2: level 1 if GRHL2 = 1 and ZEB1 = 0; otherwise 0
   inputs: GRHL2 (activates), ZEB1 (inhibits)
- miR15: level 1 if PRRX1 = 1; otherwise 0
   inputs: PRRX1 (activates)
- Claudin1: level 1 if SNAI1 = 0 and SNAI2 = 0; otherwise 0
   inputs: SNAI1 (inhibits), SNAI2 (inhibits)